MNXR202453: reaction in the MetaNetX namespace

Reaction: 2 AH2 (MNXM1105763) + (2S,9S)-annullatin D (MNXM1379430) = (2S,9S)-annullatin H (MNXM1379429) + 2 A (MNXM35)
Not balanced or not checked.
Compounds:
- AH2 (MNXM1105763; chebi:17499), H4*, charge 0, SMILES [H][*]([H])([H])[H]
- (2S,9S)-annullatin D (MNXM1379430; chebi:195224), C17H22O4, charge 0, SMILES CCCC[C@@H]1OC(=O)C2=C3O[C@H](C(C)(C)O)CC3=CC=C21
- (2S,9S)-annullatin H (MNXM1379429; chebi:195223), C17H26O4, charge 0, SMILES CCCC[C@H](O)C1=CC=C2C[C@@H](C(C)(C)O)OC2=C1CO
- A (MNXM35; chebi:13193), H4*, charge 0, SMILES [H][*]([H])([H])[H]

The same reaction in each source database:
- Rhea 76435: (2S,9S)-annullatin H + 2 A = (2S,9S)-annullatin D + 2 AH2
